Text mining of the figure suggests these Mus musculus genes: Trpm7, Ccd, Pcna

Caption: Schematic diagram of TRPM7 structure and cardiac fibroblast signalling. (A) Basic structure of alpha subunit of TRPM7. Each TRPM7 alpha subunit is comprised of six transmembrane-spanning domains (S1–S6), with a pore loop between S5 and S6, melastatin homology domains (MHD) at the amino termini, and a TRP-box (TRP), a coiled-coil domain (CCD), and an atypical α-type serine/threonine protein kinase domain (α-kinase) at the carboxyl termini. (B) Known TRPM7 homotetrameric ion channel signalling in cardiac fibroblasts. Ang II drives activation of TRPM7 and is coupled to increased nuclear activity of Ki-67 and proliferating cell nuclear antigen (PCNA), as well as upregulation of markers of fibrosis including connective tissue growth factor (CTGF). H2O2 activates TRPM7 and promotes MF differentiation and ECM remodelling via the ERK-1/2 MAP kinase pathway. TGF-β1 and isoproterenol treatment both induce upregulation of TRPM7 expression and Ca2+ influx leading to myofibroblast differentiation. TRPM7 expression can be inhibited by miR-135a expression. See main text for details.
Paper: Channelling the Force to Reprogram the Matrix: Mechanosensitive Ion Channels in Cardiac Fibroblasts. Leander Stewart, et al. Cells. 2021 May;10(5):990. PMC8145896, F3
Pathway figure: Channelling the Force to Reprogram the Matrix: Mechanosensitive Ion Channels in Cardiac Fibroblasts
